Mg-13(1)-hydroxyprotoporphyrin 13-monomethyl ester (cpd40087) in ModelSEED biochemistry

formula C35H33MgN4O5, charge -1; SMILES C=CC1=C(C)C2=Cc3c(C=C)c(C)c4[n]3[Mg-2]35[n]6c(c(C)c(C(O)CC(=O)OC)c6=CC6=[N+]3C(=C4)C(C)=C6CCC(=O)[O-])=CC1=[N+]25; InChIKey UBPLCKJFMHIAGQ-JXBSUKTBSA-M

Synonyms: magnesium 13(1)-hydroxyprotoporphyrinate 13-monomethyl ester

ChEBI 60489

Formed in:
- NADPH + O2 + H+ + Mg-protoporphyrin IX 13-monomethyl ester => H2O + NADP + Mg-13(1)-hydroxyprotoporphyrin 13-monomethyl ester (rxn49611)
- H2O + S-Adenosyl-L-methionine + Mg-protoporphyrin IX 13-monomethyl ester <=> L-Methionine + H+ + 5'-Deoxyadenosine + Mg-13(1)-hydroxyprotoporphyrin 13-monomethyl ester (rxn52747)
Consumed in:
- NADPH + O2 + H+ + Mg-13(1)-hydroxyprotoporphyrin 13-monomethyl ester => 2 H2O + NADP + Mg-13(1)-oxoprotoporphyrin 13-monomethyl ester (rxn49356)
- S-Adenosyl-L-methionine + Mg-13(1)-hydroxyprotoporphyrin 13-monomethyl ester <=> L-Methionine + H+ + 5'-Deoxyadenosine + Mg-13(1)-oxoprotoporphyrin 13-monomethyl ester (rxn52748)